EC 3.4.21.82: Glutamyl endopeptidase II (BRENDA)
Reaction: Preferential cleavage: -Glu-/- >> -Asp-/-. Preference for Pro or Leu at P2 and Phe at P3. Cleavage of -Glu-/-Asp- and -Glu-/-Pro- bonds is slow
Class: Hydrolases > Acting on peptide bonds (peptidases) > Serine endopeptidases
Synonyms: GluSGP, SGPE, Glutamic acid-specific protease, BL-GSE, glutamyl endopeptidase 2, glutamyl endopeptidase II, glutamyl proteinase, glutamyl endopeptidase from Streptomyces griseus, rSGPE

Yoshida, N.; Tsuruyama, S.; Nagata, K.; Hirayama, K.; Noda, K.; Makisumi, S. Purification and characterization of an acidic amino acid specific endopeptidase of Streptomyces griseus obtained from a commercial preparation (Pronase) (1988), J. Biochem., 104, 451-456.
Organisms: Streptomyces griseus
Substrates and products: preferentially hydrolyzes peptide bonds on the carbonyl-terminal side of either glutamic acid or aspartic acid; tert-butoxycarbonyl-Ala-Ala-Pro-Asp 4-nitroanilide + H2O -> tert-butoxycarbonyl-Ala-Ala-Pro-Asp + 4-nitroaniline (slowly); tert-butoxycarbonyl-Ala-Ala-Pro-Glu 4-nitroanilide + H2O -> tert-butoxycarbonyl-Ala-Ala-Pro-Glu + 4-nitroaniline; tert-butoxycarbonyl-Ala-Phe-Pro-Glu 4-nitroanilide + H2O -> tert-butoxycarbonyl-Ala-Phe-Pro-Glu + 4-nitroaniline
Inhibitors (-): DFP; metal chelators; metals including Hg2+; not: EDTA; SH-blocking agents; PCMB (partial); tosylphenylalanine chloromethyl ketone (partial)
Specific activity: 137 µmol/min/mg
Source tissue: commercial preparation (pronase)
Subunits: monomer (1 * 22000, Streptomyces griseus, SDS-PAGE in presence of 2-mercaptoethanol)
Molecular weight: 20000 Da (Streptomyces griseus, gel filtration); 22000 Da (1 * 22000, Streptomyces griseus, SDS-PAGE in presence of 2-mercaptoethanol)
pH optimum: pI: 8.4; 8.8 (tert-butoxycarbonyl-Ala-Ala-Pro-Glu 4-nitroanilide)
pH stability: 5-9 (relatively stable)

Nagata, K.; Yoshida, N.; Ogata, F.; Araki, M.; Noda, K. Subsite mapping of an acidic amino acid-specific endopeptidase from Streptomyces griseus, GluSGP, and protease V8 (1991), J. Biochem., 110, 859-862.
Organisms: Streptomyces griseus
Substrates and products: the enzyme favors Pro and Leu residues at S2, while S3 subsite prefers Phe over either Ala or Leu; Tert-Butyloxycarbonyl-Ala-Ala-Ala-Glu 4-nitroanilide + H2O -> Tert-Butyloxycarbonyl-Ala-Ala-Ala-Glu + 4-nitroaniline; Tert-Butyloxycarbonyl-Ala-Ala-Gly-Glu 4-nitroanilide + H2O -> Tert-Butyloxycarbonyl-Ala-Ala-Gly-Glu + 4-nitroaniline; tert-butyloxycarbonyl-Ala-Ala-Leu-Glu-4-nitroanilide + H2O -> tert-butyloxycarbonyl-Ala-Ala-Leu-Glu + 4-nitroaniline; Tert-Butyloxycarbonyl-Ala-Ala-Phe-Glu 4-nitroanilide + H2O -> Tert-Butyloxycarbonyl-Ala-Ala-Phe-Glu + 4-nitroaniline; Tert-Butyloxycarbonyl-Ala-Ala-Pro-Glu 4-nitroanilide + H2O -> Tert-Butyloxycarbonyl-Ala-Ala-Pro-Glu + 4-nitroaniline; Tert-Butyloxycarbonyl-Ala-Leu-Pro-Glu 4-nitroanilide + H2O -> Tert-Butyloxycarbonyl-Ala-Leu-Pro-Glu + 4-nitroaniline; Tert-Butyloxycarbonyl-Ala-Phe-Pro-Glu 4-nitroanilide + H2O -> Tert-Butyloxycarbonyl-Ala-Phe-Pro-Glu + 4-nitroaniline; Tert-Butyloxycarbonyl-Ala-Pro-Glu 4-nitroanilide + H2O -> Tert-Butyloxycarbonyl-Ala-Pro-Glu + 4-nitroaniline
KM: 0.407 mM for Tert-Butyloxycarbonyl-Ala-Phe-Pro-Glu 4-nitroanilide; 0.484 mM for tert-butyloxycarbonyl-Ala-Ala-Pro-Glu 4-nitroanilide; 0.599 mM for Tert-Butyloxycarbonyl-Ala-Leu-Pro-Glu 4-nitroanilide; 1.13 mM for tert-butyloxycarbonyl-Ala-Ala-Leu-Glu-4-nitroanilide; 1.39 mM for Tert-Butyloxycarbonyl-Ala-Ala-Phe-Glu 4-nitroanilide; 1.9 mM for tert-butyloxycarbonyl-Ala-Ala-Ala-Glu 4-nitroanilide; 3.25 mM for Tert-Butyloxycarbonyl-Ala-Pro-Glu 4-nitroanilide; 3.98 mM for tert-butyloxycarbonyl-Ala-Ala-Gly-Glu 4-nitroanilide
kcat: 30 s-1 for tert-butyloxycarbonyl-Ala-Ala-Gly-Glu 4-nitroanilide; 179 s-1 for tert-butyloxycarbonyl-Ala-Ala-Leu-Glu-4-nitroanilide; 182 s-1 for Tert-Butyloxycarbonyl-Ala-Pro-Glu 4-nitroanilide; 365 s-1 for Tert-Butyloxycarbonyl-Ala-Ala-Phe-Glu 4-nitroanilide; 381 s-1 for Tert-Butyloxycarbonyl-Ala-Phe-Pro-Glu 4-nitroanilide; 473 s-1 for tert-butyloxycarbonyl-Ala-Ala-Ala-Glu 4-nitroanilide; 500 s-1 for Tert-Butyloxycarbonyl-Ala-Leu-Pro-Glu 4-nitroanilide; 5390 s-1 for tert-butyloxycarbonyl-Ala-Ala-Pro-Glu 4-nitroanilide

Komiyama, T.; Bigler, T.L.; Yoshida, N.; Noda, K.; Laskowski, M. Replacement of P1 Leu18 by Glu18 in the reactive site of turkey ovomucoid third domain converts it into a strong inhibitor of Glu-specific Streptomyces griseus proteinase (GluSGP) (1991), J. Biol. Chem., 266, 10727-10730.
Organisms: Streptomyces griseus
Inhibitors (-): [Leu18-->Glu]-modified ovomucoid third domain strong

Breddam, K.; Meldal, M. Substrate preferences of glutamic-acid-specific endopeptidases assessed by synthetic peptide substrates based on intramolecular fluorescence quenching (1992), Eur. J. Biochem., 206, 103-107.
Organisms: Streptomyces griseus
Substrates and products: narrow substrate preference; hydrolyzes Glu-Xaa bonds approximately 100-fold faster than Asp-Xaa bonds; binding site comprises at least 6 subsites; Synthetic peptide substrates containing an N-terminal anthraniloyl group and a 3-nitrotyrosine close to the C-terminus + H2O -> ?

Svendsen, I.; Jensen, M.R.; Breddam, K. The primary structure of the glutamic acid-specific protease of Streptomyces griseus (1991), FEBS Lett., 292, 165-167.
Organisms: Streptomyces griseus
Molecular weight: 18270 Da (Streptomyces griseus, amino acid sequence)

Birktoft, J.J.; Breddam, K. Glutamyl endopeptidases (1994), Methods Enzymol., 244, 114-126.
Organisms: Streptomyces griseus
Substrates and products: 2-Aminobenzoyl-Ala-Ala-Glu-Val-Tyr(NO2)-Asp-OH + H2O -> 2-Aminobenzoyl-Ala-Ala-Glu + Val-Tyr(NO2)-Asp-OH; Benzyloxycarbonyl-Leu-Leu-Glu 2-naphthylamide + H2O -> Benzyloxycarbonyl-Leu-Leu-Glu + 2-naphthylamine; Benzyloxycarbonyl-Phe-Leu-Glu 2-nitroanilide + H2O -> Benzyloxycarbonyl-Phe-Leu-Glu + 4-nitroaniline; preference for aspartic acid at P4, preference for Ala and Val at P3, preference for Pro and Val at P2, proline is disfavored at P3, P1', and P2' and aspartic acid is disfavored at P1'; pronounced preference for Glu-Xaa bonds versus Asp-Xaa bonds
Inhibitors (-): Chloromethane analogs of glutamic and aspartic acid-containing substrates; DFP; Inhibitor from the seeds of bitter gourd; PMSF; [Leu18-->Glu]-modified ovomucoid third domain (strong)
pH optimum: 9

Balaban, N.P.; Mardanova, A.M.; Sharipova, M.R.; Gabdrakhmanova, L.A.; Sokolova, E.A.; Garusov, A.V.; Milgotina, E.I.; Rudenskaya, G.N.; Leshchinskaya, I.B. Isolation and characterization of glutamyl endopeptidase 2 from Bacillus intermedius 3-19 (2003), Biochemistry (Moscow), 68, 1217-1224.
Organisms: Bacillus intermedius, Bacillus intermedius Mrz 19
Protein: strain 3-19 [Bacillus intermedius, Bacillus intermedius Mrz 19]
Substrates and products: benzlyoxycarbonyl-Ala-Ala-Leu-Glu-p-nitroanilide + H2O -> ? [Bacillus intermedius]; benzlyoxycarbonyl-Ala-Ala-Met-Glu-p-nitroanilide + H2O -> ? [Bacillus intermedius, Bacillus intermedius Mrz 19]; benzlyoxycarbonyl-Ala-Ala-Phe-Glu-p-nitroanilide + H2O -> ? [Bacillus intermedius]; benzlyoxycarbonyl-Ala-Ala-Trp-Glu-p-nitroanilide + H2O -> ? [Bacillus intermedius, Bacillus intermedius Mrz 19]; benzlyoxycarbonyl-Glu-p-nitroanilide + H2O -> ? [Bacillus intermedius]; benzlyoxycarbonyl-Gly-Ala-Ala-Glu-p-nitroanilide + H2O -> ? [Bacillus intermedius]; casein + H2O -> hydrolyzed casein [Bacillus intermedius, Bacillus intermedius Mrz 19]; insulin + H2O -> ? (hydrolyzes Glu4-Gln5, Glu17-Asp18, and Cys11-Ser12 bonds in the oxidized A-chain of insulin and Glu13-Ala14, Glu21-Arg22, Cys7-Gly8, and Cys19-Gly20 bonds in the oxidized B-chain of insulin) [Bacillus intermedius, Bacillus intermedius Mrz 19]; does not hydrolyze the subtilisin substrate benzyloxycarbonyl-Ala-Ala-Leu-p-nitroanilide, only little activity with benzyloxycarbonyl-Ala-Ala-Trp-Asp-p-nitroanilide, benzyloxycarbonyl-Ala-Ala-Leu-Asp-p-nitroanilide, benzyloxycarbonyl-Ala-Ala-Phe-Asp-p-nitroanilide, benzyloxycarbonyl-Ala-Ala-Met-Asp-p-nitroanilide, and benzyloxycarbonyl-Gly-Ala-Ala-Asp-p-nitroanilide [Bacillus intermedius, Bacillus intermedius Mrz 19]
Metals and ions: Ca2+ (stabilizes) [Bacillus intermedius]
Inhibitors (-): diisopropylfluorophosphate [Bacillus intermedius]; little or no inhibition with PMSF, EDTA, benzamidine, p-CMB, duck ovomucoid, inhibitor from marine anemone, and soybean trypsin inhibitor [Bacillus intermedius]
Subunits: monomer (1 * 26500, SDS-PAGE) [Bacillus intermedius]
Molecular weight: 26500 Da (gel filtration) [Bacillus intermedius]
Thermal stability: 22-37 °C (without Ca2+, stable at 37°C, but activity decreases at 50°C and 55°C by 55% and 90% respectively) [Bacillus intermedius]; 37-55 °C (with Ca2+, highly thermostable, heating at 37°C, 50°C, and 55°C has no effect on activity) [Bacillus intermedius]
Names used: glutamyl endopeptidase 2 [Bacillus intermedius]

Wehofsky, N.; Wissmann, J.D.; Alisch, M.; Bordusa, F. Engineering of substrate mimetics as novel-type substrates for glutamic acid-specific endopeptidases: design, synthesis, and application (2000), Biochim. Biophys. Acta, 1479, 114-122.
Organisms: Bacillus licheniformis
Substrates and products: benzyloxycarbonyl-Ala-2-carboxyphenyl thioester + Gly-Leu-NH2 -> ?; benzyloxycarbonyl-Ala-2-carboxyphenyl thioester + Ile-NH2 -> ?; benzyloxycarbonyl-Ala-2-carboxyphenyl thioester + Leu-Ala-NH2 -> ?; benzyloxycarbonyl-Ala-2-carboxyphenyl thioester + Leu-GLy-NH2 -> ?; benzyloxycarbonyl-Ala-2-carboxyphenyl thioester + Leu-NH2 -> ?; benzyloxycarbonyl-Ala-2-carboxyphenyl thioester + Met-NH2 -> ?; benzyloxycarbonyl-Ala-2-carboxyphenyl thioester + Nva-NH2 -> ?; benzyloxycarbonyl-Ala-3-carboxyphenyl ester + Gly-Leu-NH2 -> ?; benzyloxycarbonyl-Ala-3-carboxyphenyl ester + Ile-NH2 -> ?; benzyloxycarbonyl-Ala-3-carboxyphenyl ester + Leu-Ala-NH2 -> ?; benzyloxycarbonyl-Ala-3-carboxyphenyl ester + Leu-Gly-NH2 -> ?; benzyloxycarbonyl-Ala-3-carboxyphenyl ester + Leu-NH2 -> ?; benzyloxycarbonyl-Ala-3-carboxyphenyl ester + Met-NH2 -> ?; benzyloxycarbonyl-Ala-3-carboxyphenyl ester + Nva-NH2 -> ?; benzyloxycarbonyl-Ala-4-carboxyphenyl ester + Gly-Leu-NH2 -> ?; benzyloxycarbonyl-Ala-4-carboxyphenyl ester + Ile-NH2 -> ?; benzyloxycarbonyl-Ala-4-carboxyphenyl ester + Leu-Ala-NH2 -> ?; benzyloxycarbonyl-Ala-4-carboxyphenyl ester + Leu-Gly-NH2 -> ?; benzyloxycarbonyl-Ala-4-carboxyphenyl ester + Leu-NH2 -> ?; benzyloxycarbonyl-Ala-4-carboxyphenyl ester + Met-NH2 -> ?; benzyloxycarbonyl-Ala-4-carboxyphenyl ester + Nva-NH2 -> ?; benzyloxycarbonyl-Ala-carboxyethyl thioester + Gly-Leu-NH2 -> ? (protease catalyzed acyltransfer from substrates to amino acid amides); benzyloxycarbonyl-Ala-carboxyethyl thioester + Ile-NH2 -> ? (protease catalyzed acyltransfer from substrates to amino acid amides); benzyloxycarbonyl-Ala-carboxyethyl thioester + Leu-Ala-NH2 -> ? (protease catalyzed acyltransfer from substrates to amino acid amides); benzyloxycarbonyl-Ala-carboxyethyl thioester + Leu-Gly-NH2 -> ? (protease catalyzed acyltransfer from substrates to amino acid amides); benzyloxycarbonyl-Ala-carboxyethyl thioester + Leu-NH2 -> ? (protease catalyzed acyltransfer from substrates to amino acid amides); benzyloxycarbonyl-Ala-carboxyethyl thioester + Met-NH2 -> ? (protease catalyzed acyltransfer from substrates to amino acid amides); benzyloxycarbonyl-Ala-carboxyethyl thioester + Nva-NH2 -> ? (protease catalyzed acyltransfer from substrates to amino acid amides); benzyloxycarbonyl-Ala-carboxymethyl thioester + Gly-Leu-NH2 -> ? (protease catalyzed acyltransfer from substrates to amino acid amides); benzyloxycarbonyl-Ala-carboxymethyl thioester + Ile-NH2 -> ? (protease catalyzed acyltransfer from substrates to amino acid amides); benzyloxycarbonyl-Ala-carboxymethyl thioester + Leu-Ala-NH2 -> ? (protease catalyzed acyltransfer from substrates to amino acid amides); benzyloxycarbonyl-Ala-carboxymethyl thioester + Leu-Gly-NH2 -> ? (protease catalyzed acyltransfer from substrates to amino acid amides); benzyloxycarbonyl-Ala-carboxymethyl thioester + Leu-NH2 -> ? (protease catalyzed acyltransfer from substrates to amino acid amides); benzyloxycarbonyl-Ala-carboxymethyl thioester + Met-NH2 -> ? (protease catalyzed acyltransfer from substrates to amino acid amides); benzyloxycarbonyl-Ala-carboxymethyl thioester + Nva-NH2 -> ? (protease catalyzed acyltransfer from substrates to amino acid amides); benzyloxycarbonyl-Asp-methyl ester + Gly-Leu-NH2 -> ? (protease catalyzed acyltransfer from substrates to amino acid amides); benzyloxycarbonyl-Asp-methyl ester + Ile-NH2 -> ? (protease catalyzed acyltransfer from substrates to amino acid amides); benzyloxycarbonyl-Asp-methyl ester + Leu-Ala-NH2 -> ? (protease catalyzed acyltransfer from substrates to amino acid amides); benzyloxycarbonyl-Asp-methyl ester + Leu-Gly-NH2 -> ? (protease catalyzed acyltransfer from substrates to amino acid amides); benzyloxycarbonyl-Asp-methyl ester + Leu-NH2 -> ? (protease catalyzed acyltransfer from substrates to amino acid amides); benzyloxycarbonyl-Asp-methyl ester + Met-NH2 -> ? (protease catalyzed acyltransfer from substrates to amino acid amides); benzyloxycarbonyl-Asp-methyl ester + Nva-NH2 -> ? (protease catalyzed acyltransfer from substrates to amino acid amides)
Substrates and products: benzyloxycarbonyl-Glu-methyl ester + Gly-Leu-NH2 -> ? (protease catalyzed acyltransfer from substrates to amino acid amides); benzyloxycarbonyl-Glu-methyl ester + Ile-NH2 -> ? (protease catalyzed acyltransfer from substrates to amino acid amides); benzyloxycarbonyl-Glu-methyl ester + Leu-Ala-NH2 -> ? (protease catalyzed acyltransfer from substrates to amino acid amides); benzyloxycarbonyl-Glu-methyl ester + Leu-Gly-NH2 -> ? (protease catalyzed acyltransfer from substrates to amino acid amides); benzyloxycarbonyl-Glu-methyl ester + Leu-NH2 -> ? (protease catalyzed acyltransfer from substrates to amino acid amides); benzyloxycarbonyl-Glu-methyl ester + Met-NH2 -> ? (protease catalyzed acyltransfer from substrates to amino acid amides); benzyloxycarbonyl-Glu-methyl ester + Nva-NH2 -> ? (protease catalyzed acyltransfer from substrates to amino acid amides); benzyloxycarbonyl-Glu-methyl thioester + Gly-Leu-NH2 -> ? (protease catalyzed acyltransfer from substrates to amino acid amides); benzyloxycarbonyl-Glu-methyl thioester + Ile-NH2 -> ? (protease catalyzed acyltransfer from substrates to amino acid amides); benzyloxycarbonyl-Glu-methyl thioester + Leu-Ala-NH2 -> ? (protease catalyzed acyltransfer from substrates to amino acid amides); benzyloxycarbonyl-Glu-methyl thioester + Leu-Gly-NH2 -> ? (protease catalyzed acyltransfer from substrates to amino acid amides); benzyloxycarbonyl-Glu-methyl thioester + Leu-NH2 -> ? (protease catalyzed acyltransfer from substrates to amino acid amides); benzyloxycarbonyl-Glu-methyl thioester + Met-NH2 -> ? (protease catalyzed acyltransfer from substrates to amino acid amides); benzyloxycarbonyl-Glu-methyl thioester + Nva-NH2 -> ? (protease catalyzed acyltransfer from substrates to amino acid amides)
Application: synthesis (peptide coupling catalyzed by proteasesis an alternative to chemical solution and solid phase peptide synthesis)
Names used: BL-GSE

De Leo, F.; Volpicella, M.; Sciancalepore, M.; Gallerani, R.; Ceci, L.R. One of the three proteinase inhibitor genes newly identified in the Brassica napus genome codes for an inhibitor of glutamyl endopeptidase (2006), FEBS Lett., 580, 948-954.
Organisms: Streptomyces griseus
Substrates and products: azocasein + H2O -> ?; Bovine serum albumin + H2O -> ? (BSA); S-AAPEpNA + H2O -> ? (specific SGPE substrate)
Inhibitors (-): RTI-2 (proteinase inhibitor in rapeseed seeds)
Ki: 0.044 mM for RTI-2 (competitive inhibition, titration curve)
Cloning: expression in Bacillus subtilis
Purification: of the recombinant protein
Names used: glutamyl endopeptidase from Streptomyces griseus (SGPE); glutamyl endopeptidase II; glutamyl proteinase; rSGPE (recombinant SGPE)